N-Acetylgalactosamine
KEGG compound C01074
Also called: N-Acetylchondrosamine; 2-Acetamido-2-deoxygalactose; GalNAc

Reactions
- G13043 + H2O <=> DWA-2 + N-Acetylgalactosamine (R07824, EC 3.2.1.35)

Pathways
- Amoebiasis (map05146)

Cross-references
- CAS: 1811-31-0
- PubChem: 4312
- NIKKAJI: J199.634G
